UDP-N-acetyl-alpha-D-muramoyl-L-alanyl-L-glutamate epimerase
KEGG ortholog K23170
Symbol: murL
EC: 5.1.1.23

## Reactions catalysed
* ATP + UDP-N-acetyl-alpha-D-muramoyl-L-alanyl-L-glutamate + H2O <=> AMP + Diphosphate + UDP-N-acetylmuramoyl-L-alanyl-D-glutamate (R12271)

## Pathways
* Peptidoglycan biosynthesis (map00550)
* Metabolic pathways (map01100)

## Functional classification
* Enzymes > 5. Isomerases > 5.1  Racemases and epimerases > 5.1.1  Acting on amino acids and derivatives > 5.1.1.23  UDP-N-acetyl-alpha-D-muramoyl-L-alanyl-L-glutamate epimerase

## References
* Feng R et al. A Glycopeptidyl-Glutamate Epimerase for Bacterial Peptidoglycan Biosynthesis. J Am Chem Soc 139:4243-4245 (2017) doi:10.1021/jacs.7b01221
